L-serine biosynthesis in Burkholderia orbicola (strain AU 1054)

Class: Amino-acid biosynthesis

Sub-pathway: L-serine from 3-phospho-D-glycerate
Step 2 of 3: Phosphoserine aminotransferase, gene serC (Bcen_0563), UniProt Q1BY31, EC 2.6.1.52
  O-phospho-L-serine + 2-oxoglutarate = 3-phosphooxypyruvate + L-glutamate [RHEA:14329]
  4-(phosphooxy)-L-threonine + 2-oxoglutarate = (R)-3-hydroxy-2-oxo-4-phosphooxybutanoate + L-glutamate [RHEA:16573]
  Cofactors: pyridoxal 5'-phosphate
  Location: Cytoplasm
  Evidence for the pathway: by sequence model
